Organism: Bacillus subtilis 168
Source: SubtiWiki

Genes in order:
1. yrkP (BSU_26430): two-component response regulator (OmpR family)
2. yrkQ (BSU_26420): two-component sensor kinase
3. yrkR (BSU_26410): unknown

Activated by: yrkP

Operon: yrkP to yrkR operon
